# Pre-alcaligin + ATP <=> Alcaligin + Diphosphate + AMP
KEGG reaction R13592

Equation
Pre-alcaligin + ATP <=> Alcaligin + Diphosphate + AMP

Pathways
- Biosynthesis of various siderophores (map00975)
- Metabolic pathways (map01100)
- Biosynthesis of secondary metabolites (map01110)

Modules
- Alcaligin biosynthesis, putrescine => alcaligin (M01056)

Enzymes
- (EC 6.3.2.-)

Orthologs
- alcaligin synthetase (alcC, K28700)
